CDP ribitol pyrophosphorylase (Uncharacterized protein, ispd, UniProt A0A1L8FVX9)

Organism: not recorded

Reactions catalysed
D-Ribitol 5-phosphate + Cytidine triphosphate <=> Pyrophosphate + CDP-ribitol